Compound: Isoxaben
KEGG compound C18504

## Properties
* Formula: C18H24N2O4
* Exact mass: 332.1736
* Mol weight: 332.39

## Classification
* Pesticides > Pesticides > Herbicides > Amide herbicides

## Cross-references
* CAS: 82558-50-7
* PubChem: 124489178
* ChEBI: 63956
